Drug: Ziltivekimab (USAN/INN)
KEGG drug D12807

Properties:
  Formula: C6468H9976N1716O2014S44
  Exact mass: 145319.8667
  Mol weight: 145409.64
  Type: Peptide Monoclonal antibody
  Sequence: (Heavy chain) EVQLVESGGG LVQPGGSLRL SCAASGFTIS SNYMIWVRQA PGKGLEWVSD LYYYAGDTYY ADSVKGRFTM SRDISKNTVY LQMNSLRAED TAVYYCARWA DDHPPWIDLW GRGTLVTVSS ASTKGPSVFP LAPSSKSTSG GTAALGCLVK DYFPEPVTVS WNSGALTSGV HTFPAVLQSS GLYSLSSVVT VPSSSLGTQT YICNVNHKPS NTKVDKRVEP KSCDKTHTCP PCPAPELLGG PSVFLFPPKP KDTLYITREP EVTCVVVDVS HEDPEVKFNW YVDGVEVHNA KTKPREEQYN STYRVVSVLT VLHQDWLNGK EYKCKVSNKA LPAPIEKTIS KAKGQPREPQ VYTLPPSREE MTKNQVSLTC LVKGFYPSDI AVEWESNGQP ENNYKTTPPV LDSDGSFFLY SKLTVDKSRW QQGNVFSCSV MHEALHNHYT QKSLSLSPGK (Light chain) DIQMTQSPST LSASVGDRVT ITCRASQGIS SWLAWYQQKP GKAPKVLIYK ASTLESGVPS RFSGSGSGTE FTLTISSLQP DDFATYYCQQ SWLGGSFGQG TKLEIKRTVA APSVFIFPPS DEQLKSGTAS VVCLLNNFYP REAKVQWKVD NALQSGNSQE SVTEQDSKDS TYSLSSTLTL SKADYEKHKV YACEVTHQGL SSPVTKSFNR GEC (Disulfide birde: H22-H96, H147-H203, H223-L213, H229-H'229, H232-H'232, H264-H324, H370-H428, H'22-H'96, H'147-H'203, H'223-L'213, H'264-H'324, H'370-H'428, L23-L88, L133-L193, L'23-L'88, L'133-L'193)

Efficacy:
  Immunomodulator, Anti-IL-6 antibody

Targets:
  IL6

Pathways of the targets:
  Cytokine-cytokine receptor interaction (hsa04060)
  JAK-STAT signaling pathway (hsa04630)

Class:
  Immunological agent
  DG02019  Interleukin inhibitor

Classification:
  Drug groups > Immunological agent > DG02019  Interleukin inhibitor
  Target-based classification of drugs > Signaling molecules and receptors > Cytokines > Interleukins > IL6

Comment:
  Reducing the risk of major adverse cardiovascular events in adults

Cross-references:
  CAS: 2226654-05-1
  PubChem: 497621220
